# Mutation-caused aberrant Htt to p53-mediated transcription
KEGG network element N00982, Homo sapiens
Type: Variant

Definition:
HTT* -> TP53 => (BAX,BBC3)

Steps:
(1) HTT* activates TP53.
(2) TP53 induces expression of (BAX,BBC3).

Variants:
* 3064v1 (HTT*)  HTT mutation

Genes:
* HTT; huntingtin (GeneID 3064)
* TP53; tumor protein p53 (GeneID 7157)
* BAX; BCL2 associated X, apoptosis regulator (GeneID 581)
* BBC3; BCL2 binding component 3 (GeneID 27113)

Network maps:
* Huntington disease (nt06461)

Pathways:
* Huntington disease (hsa05016)

Diseases:
* Huntington disease (H00059)

References:
* Bae BI et al. p53 mediates cellular dysfunction and behavioral abnormalities in Huntington's disease. Neuron 47:29-41 (2005) PMID:15996546
* La Spada AR and Morrison RS. The power of the dark side: Huntington's disease protein and p53 form a deadly alliance. Neuron 47:1-3 (2005) PMID:15996541
